Identification of microRNA-mRNA regulatory networks and pathways related to retinoblastoma across human and mouse
Identification of microRNA-mRNA regulatory networks and pathways related to retinoblastoma across human and mouse. Rui Tian, et al. Int J Ophthalmol. 2020;13(4):535-544. PMC7137714, F6

Box represents KEGG pathway. Cycle nodes the product of overlapped gene. Red triangle and green arrow notes up- and down-regulated miRNA, respectively. Black lines, miRNA-mRNA pairs. Green lines, mRNA-pathway pairs.

Candidate Homo sapiens genes, from OCR of the figure and alias matching: BMP4, BIRC5, IL6, RASSF5, CCND1, TGFB2, BUB1, BIRC3, E2F2, CDC25C, ESPL1, TTK, CDKN2D
Candidate Mus musculus genes, from OCR of the figure and alias matching: Bmp4, Birc5, Il6, Rassf5, Ccnd1, Tgfb2, Bub1, Birc3, E2f2, Cdc25c, Espl1, Ttk, Cdkn2d
